# diacylglycerol O-acyltransferase 2-like protein 4
KEGG ortholog K11156
Symbol: DGAT2L4, MFAT, AWAT2
EC: 2.3.1.75, 2.3.1.76

Reactions catalysed
- Acyl-CoA + Retinol <=> CoA + Retinyl ester (R02366)
- Palmitoyl-CoA + Retinol <=> CoA + Retinyl palmitate (R02367)

Pathways
- Retinol metabolism (map00830)
- Metabolic pathways (map01100)
- Vitamin digestion and absorption (map04977)

Functional classification
- Enzymes > 2. Transferases > 2.3  Acyltransferases > 2.3.1  Transferring groups other than aminoacyl groups > 2.3.1.75  long-chain-alcohol O-fatty-acyltransferase
- Enzymes > 2. Transferases > 2.3  Acyltransferases > 2.3.1  Transferring groups other than aminoacyl groups > 2.3.1.76  retinol O-fatty-acyltransferase

Genes in model organisms
- Homo sapiens (human): AWAT2
- Mus musculus (house mouse): Awat2
- Rattus norvegicus (rat): Awat2

Cross-references
- GO: 0047196

References
- Cheng JB and Russell DW. Mammalian wax biosynthesis. II. Expression cloning of wax synthase cDNAs encoding a member of the acyltransferase enzyme family. J Biol Chem 279:37798-807 (2004) doi:10.1074/jbc.M406226200
- Turkish AR et al. Identification of two novel human acyl-CoA wax alcohol acyltransferases: members of the diacylglycerol acyltransferase 2 (DGAT2) gene superfamily. J Biol Chem 280:14755-64 (2005) doi:10.1074/jbc.M500025200
